Triacylglycerol metabolism (PW002695)

Organism: Saccharomyces cerevisiae S288C
Source: YMDB

Proteins
Diacylglycerol O-acyltransferase 1 (DGA1, YOR245C, Q08650); Probable 1-acyl-sn-glycerol-3-phosphate acyltransferase (SLC1, YDL052C, P33333); Glycerol-3-phosphate O-acyltransferase 1 (GPT1, YBL011W, P32784); Glycerol-3-phosphate O-acyltransferase 2 (GPT2, YKR067W, P36148); Lysophospholipid acyltransferase (ALE1, YOR175C, Q08548); CTP-dependent diacylglycerol kinase 1 (DGK1, YOR311C, Q12382); Sterol esterase TGL1 (TGL1, YKL140W, P34163); Lipase 2 (TGL2, YDR058C, P54857); Lipase 3 (TGL3, YMR313C, P40308); Lipase 5 (TGL5, YOR081C, Q12043); Lipase 4 (TGL4, YKR089C, P36165); Monoglyceride lipase (YJU3, YKL094W, P28321); Phosphatidic acid phosphohydrolase 1 (PAH1, YMR165C, P32567); Lysophosphatidic acid:oleoyl-CoA acyltransferase 1 (LOA1, YPR139C, Q06508)

Metabolites
Coenzyme A; CDP; Palmitic acid; Glycerol 3-phosphate; LPA(16:0/0:0); Cytidine triphosphate; Glycerol; cerotic acid; TG(16:0/16:0/16:0); hydron; water; phosphate; DG(16:0/16:0/0:0); PA(16:0/0:0); PA(16:0/16:0); PA(16:0/16:1(9Z)); MG(16:0/0:0/0:0)

Reactions of these enzymes among the pathway's metabolites
1. TG(16:0/16:0/16:0) + Water => Hydrogen Ion + Palmitic acid + DG(16:0/16:0/0:0); enzyme: Sterol esterase TGL1 (TGL1), Lipase 2 (TGL2), Lipase 3 (TGL3), Lipase 5 (TGL5), Lipase 4 (TGL4)
2. PA(16:0/0:0) + Palmitic acid => PA(16:0/16:0) + Coenzyme A; enzyme: Probable 1-acyl-sn-glycerol-3-phosphate acyltransferase (SLC1), Lipase 4 (TGL4), Lysophosphatidic acid:oleoyl-CoA acyltransferase 1 (LOA1)
3. PA(16:0/16:0) + water => DG(16:0/16:0/0:0) + phosphate; enzyme: Phosphatidic acid phosphohydrolase 1 (PAH1)
4. DG(16:0/16:0/0:0) + Cytidine triphosphate => PA(16:0/16:0) + Hydrogen Ion + CDP; enzyme: CTP-dependent diacylglycerol kinase 1 (DGK1)
5. DG(16:0/16:0/0:0) + water => hydron + Palmitic acid + MG(16:0/0:0/0:0); enzyme: Lipase 3 (TGL3)
6. MG(16:0/0:0/0:0) + water => Palmitic acid + hydron + Glycerol; enzyme: Monoglyceride lipase (YJU3)